Subunit: GTF2H4
Organism: Homo sapiens

Complexes listed under this subunit:
HT_SC_Cluster241: GTF2H5, GTF2H4 [Compleat]